fusaridione A biosynthesis (MetaCyc pathway)

3 reactions in ModelSEED biochemistry, ordered through shared intermediates.

1. 5 NADPH + 4 S-Adenosyl-L-methionine + Acetyl-CoA + 6 H+ + 6 Malonyl-CoA + ACP <=> 5 H2O + 5 NADP + 7 CoA + 6 CO2 + 4 S-Adenosyl-homocysteine + CPD-17997
  fusaridione synthetase, rxn45344
2. ATP + L-Tyrosine + CPD-17997 <=> PPi + AMP + ACP + fusaridione A
  fusaridionone A synthetase, rxn42865
3. H2O + fusaridione A <=> H+ + (2S)-3-(4-hydroxyphenyl)-2-[(4E,6E,8E,10E,12E)-2,6,10,12-tetramethyl-3-oxotetradeca-4,6,8,10,12-pentaenamido]propanoate
  unnamed reaction, rxn42843

Classes: Polyketide Biosynthesis; Antibiotic Biosynthesis; Secondary Metabolite Biosynthesis